Key signaling pathways involved in testosterone-mediated mitigation of sarcopenia in aging
Testosterone Supplementation Reverses Sarcopenia in Aging through Regulation of Myostatin, c-Jun NH2-Terminal Kinase, Notch, and Akt Signaling Pathways. Ekaterina L. Kovacheva, et al. Endocrinology. 2010 Feb;151(2):628-638. PMC2817626, Figure 6

Key signaling pathways involved in testosterone-mediated mitigation of sarcopenia in aging. Testosterone, though suppression myostatin, inhibits JNK but stimulates Akt signaling. Suppression of JNK promotes muscle growth by not only inhibiting muscle cell apoptosis but also stimulating cellular proliferation by attenuating myostatin-induced up-regulation of p21. Akt can promote muscle growth through direct activation of Notch signaling () as well as through modulation of multiple signaling molecules involved in both apoptotic and survival pathways in muscle remodeling (). Akt can also restrain caspase-2-mediated death pathway and promote muscle growth by stimulation of cellular metabolism (). Thus, testosterone through stimulation of survival pathway together with the inhibition of death pathway possibly restores the microenvironment and promotes muscle growth in aging.

Candidate Homo sapiens genes, from OCR of the figure and alias matching: NOTCH4, NOTCH3, NOTCH1, MAPK10, MAPK9, AKT2, NOTCH2, AKT1, AKT3, MAPK8
